# bZIP transcription factor complex, ATF4-BATF
Organism: Homo sapiens
Complex Portal accession: CPX-6522
Also called: ATF4-BATF transcription factor complex
Assembly: Heterodimer

Transcription factor complex which binds to a specific DNA consensus sequence to regulate transcription. The DNA recognition sequence depends on the composition of the bZIP dimer with the complex either binding to the preferred region of one of the partners or to a novel bZIP cognate site. ATF4 acts both as a regulator of normal cellular processes and also coordinates the general retrograde response to stress, acting downstream of the integrated stress response signaling pathways to decrease global translation.

Properties: Dimerization is mediated by the basic leucine-zipper (bZIP) 60-80 amino acid domain, consisting of a highly conserved DNA binding basic region and a more diversified leucine zipper dimerization region. The latter domain adopts an alpha helical structure where leucine, or leucine-like, side chains line up on the same side of the helix and interact with the alpha helix of the leucine zipper of the other family member to enable dimer formation. DNA binding specificity appears to be linked to low-affinity binding sites which guide transcription factors to their cognate target sites.

Gene Ontology: nucleus (GO:0005634); regulation of transcription by RNA polymerase II (GO:0006357); RNA polymerase II transcription regulatory region sequence-specific DNA binding (GO:0000977); DNA-binding transcription factor activity, RNA polymerase II-specific (GO:0000981); RNA polymerase II transcription regulator complex (GO:0090575); integrated stress response signaling (GO:0140467)

Components:
1. ATF4 (Cyclic AMP-dependent transcription factor ATF-4, UniProt P18848), 1 copy
2. BATF (Basic leucine zipper transcriptional factor ATF-like, UniProt Q16520), 1 copy

Evidence: physical interaction evidence used in manual assertion (ECO:0000353); intact:EBI-26588643
References: PMID 23661758, PMID 28186491, PMID 28566324